Relations of Homo sapiens RNU7-40P in Comparative Toxicogenomics Database, through Pathway Commons

RNU7-40P is affected by S-(1,2-dichlorovinyl)-L-cysteine [PMID 35811015]; lipopolysaccharide [PMID 35811015].